Automatic matches of the figure's words to Homo sapiens gene names (unchecked): WNT6, WNT5A, WNT3A, WNT7A, WNT7B, WNT3, BMP10, GDF7, GDF1, GDF2, BMP2, BMP8A, GDF6, BMP1, WNT5B, BMP7, BMP8B, GDF5, BMP15, GDF3, DVL1, DVL2, DVL3, LRP4, MUSK, WNT1, WNT2, WNT10A, APC, AR, WNT8B, WNT10B, WNT11, WNT8A, WNT16, WNT4, BMP4, WNT2B, BMP6, AGRN, BMP3, BMP5, FGFR3, WNT9B, WNT9A

Caption: The role of extracellular vesicles (EVs) in the motoneuron–muscle communication. (A) Neuromuscular junction (NMJ) formation involves morphological changes both in presynaptic motor terminals and postsynaptic muscle membrane. Mounting evidence shows that EVs carry morphogens, such as Wnts and BMPs, and several miRNAs, suggesting their involvement in the instauration and maintenance of NMJ. In the extracellular milieu, soluble and EV-carried signals can activate agrin–Lrp4–MuSK signaling required for both aneural and neural AChR clustering. MuSK forms a receptor complex with Lrp4 acting as a central scaffold that orchestrates all steps of NMJ formation and maintenance in the postsynaptic side. Once released by the motoneuron, agrin together with Wnt bind their target receptors, activating MuSK tyrosine kinase which leads to AChR clustering in the postsynaptic membrane. Lrp4–MuSK interaction, along with the action of Dok7, is sufficient for the partial activation of MuSK, which is important for pre-patterning of AChRs in myotubes before innervation. Wnts can also bind to Fz receptors and Lrp5/6, activating Dvl, which inhibits Gsk-3β and leads to the disassembly of axin destruction complex (formed by Gsk-3β, axin, APC and β-catenin). Wnt pathway activation results in the inhibition of β-catenin phosphorylation and its translocation into the nucleus to regulate target genes. (B) Dysregulation of signal exchange mediated by EVs at the NMJ in motoneuron disorders. Familiar amyotrophic lateral sclerosis (FALS) disease is caused by mutations in the prion-like domains of SOD1, TDP43 and FUS/TLS proteins. These mutations induce protein aggregation and the formation of insoluble granules which accumulate into the neuronal cells, leading to cell death and subsequently to denervation and NMJ degradation. The transmission of these misfolded proteins is mediated by EVs, which facilitate their spread through the surrounding neuronal cells. The involvement of EVs in the pathogenesis of ALS and other neurodegenerative diseases also arises through EV-carried miRNAs (including myomiR-218, -206, -133a, -133b, -1), regulating the establishment of the appropriate skeletal muscle–nerve interaction. An impaired expression of these EV-miRNAs has been observed during the onset of neurodegenerative diseases.
Paper: Signal Exchange through Extracellular Vesicles in Neuromuscular Junction Establishment and Maintenance: From Physiology to Pathology. Serena Maggio, et al. Int J Mol Sci. 2019 Jun;20(11):2804. PMC6600513, F1a
Pathway figure: Signal Exchange through Extracellular Vesicles in Neuromuscular Junction Establishment and Maintenance: From Physiology to Pathology
